Candidate Homo sapiens genes, from OCR of the figure and alias matching: CASP8, CASP12, CASP7, CASP1, CASP3, CASP14, CASP6, CASP9, CASP4, CASP2, BAX, MAPK9, CASP5, MAPK8, CASP10, BAK1

Caption: Oxidative stress activates ASK1 signaling pathway. Oxidative stress activates ASK1 by disrupting its interaction with oxidized-thioredoxin. Free ASK1 quickly autophosphorylates and further phosphorylates JNK1/2, induces translocation of Bcl2 family members to mitochondria and apoptosis. Phospho-ASK1 can also increase nucleus transpotation of transcription factor FoxO3a, which induces TRADD expression. Up-regulation of TRADD leads to caspase 8 cleavege and apoptosis. : phosphorylation; ⇑ upregulated.
Paper: Decoding the oxidative stress hypothesis in diabetic embryopathy through pro-apoptotic kinase signaling. Peixin Yang, et al. Am J Obstet Gynecol. ;212(5):569-579. PMC4417047, F5
Pathway figure: Oxidative stress activates ASK1 signaling pathway
